Class: voltage-gated ion channel

Ligands:
- Approved drug: diltiazem (channel blocker, antagonist, non-selective; pIC50 4.2; rabbit; PMID 2418195)
- Approved drug: verapamil (channel blocker, antagonist, non-selective; pIC50 5.0; rabbit; PMID 2418195)
- Approved drug: nifedipine (gating inhibitor, antagonist; pIC50 6.3; rat; PMID 2451745)
- Approved drug: nimodipine (gating inhibitor, antagonist; pIC50 6.0; human)
- Approved drug: nitrendipine (gating inhibitor, antagonist; pIC50 6.0; rat; PMID 2458429)
- (-)-(S)-BayK8644 (activator; pEC50 7.8; human)
- BAYK 8644 (activator; mouse; PMID 2155469, 2451745)
- FPL64176 (activator; pEC50 7.8; human)
- SZ(+)-(S)-202-791 (activator, non-selective; human)
- Cd2+ (channel blocker, antagonist; pIC50 4.3; rat; PMID 2458429)
- (+)-isradipine (gating inhibitor, antagonist; pIC50 6.7-8.2; rat; PMID 2458429)
- [3H](+)-cis-diltiazem (gating inhibitor, antagonist; pKd 6.5-7.4; rabbit; PMID 8395510, 9103495)
- [3H](+)-isradipine (gating inhibitor, antagonist; pKd 9.2; rat; PMID 7476334)
- [3H](+)-isradipine (gating inhibitor, antagonist; pKd 9.7; human; PMID 2411596)
- [3H](-)devapamil (gating inhibitor, antagonist; pKd 8.2-8.7; rabbit; PMID 9103495, 6092142)

Target: Cav1.1
Family: Voltage-gated calcium channels  (CaV)
Genes: human CACNA1S; mouse Cacna1s; rat Cacna1s